MNXR96349: Butyrate kinase

Reaction: butanoyl phosphate + ADP = ATP + butanoate
Mass and charge balanced.
EC numbers: 2.7.2.14 (branched-chain-fatty-acid kinase); 2.7.2.7 (butyrate kinase)

The same reaction in each source database:
- BiGG BUTKr (Butyrate kinase): ADP C10H12N5O10P2 + Butanoyl phosphate = ATP C10H12N5O13P3 + Butyrate (n-C4:0)
- KEGG R01688 (ATP:butanoate 1-phosphotransferase): ATP + Butanoic acid <=> ADP + Butanoylphosphate
- MetaCyc BUTYRATE-KINASE-RXN: butanoate + ATP <=> butanoyl phosphate + ADP
- Rhea 13585: butanoate + ATP = butanoyl phosphate + ADP
- SABIO-RK 1808: ATP + Butanoate = ADP + Butanoyl phosphate
- ModelSEED rxn01236 (ATP:butanoate 1-phosphotransferase; ATP:butyrate 1-phosphotransferase; R01688; butyrate kinase): ATP + Butyrate = ADP + Butanoylphosphate
- VMH BUTKr: ATP + Butyrate => ADP + Butanoyl phosphate
